# TERF1 homodimer

Organism: Homo sapiens
Source: CORUM
Purification: electrophoretic mobility shift assay
Reference: PMID 9391075

TERF1 is shown to be important in regulating telomere length. It may connect mitotic control to the telomere regulatory machinery.

Subunits (1):
- TERF1 (telomeric repeat binding factor 1): Telomeric repeat-binding factor 1; 2 copies

Functions: mitotic cell cycle; DNA binding; chromosome organization; regulation of cell cycle
